Regulator: valproic acid
Type: chemical
Organism: Homo sapiens
Identifier: CHEBI:39867

Targets:
1. valproic acid (chemical) down-regulates the activity of HDAC2 by chemical inhibition. PMID 11742974